Possible Homo sapiens genes, matched automatically to the figure's text: PTGER3, PTGER4, PTGER2, PTGER1, PLA2G4A, PTGS2, PTGES, HPGD, LHCGR

Caption: PGE2 synthesis, receptors, transport, and metabolism in granulosa cells. Left: PGE2 synthesis enzymes (blue) are associated with membranes of the nuclear envelope (not shown) and endoplasmic reticulum (ER). PLA2G4A cleaves arachidonic acid (AA) from membrane phospholipids. PTGS2 converts AA into PGH2. PTGES converts PGH2 into bioactive PGE2. PGE2 is converted to an inactive metabolite (15-keto-PGE2) by HPGD (purple). Right: PGE2 acts via four PGE2 receptors (PTGER1, PTGER2, PTGER3, and PTGER4, green). Each PTGER couples to a subset of G proteins (purple); most frequently used and major intracellular signals are shown for plasma membrane PTGERs. PTGERs can also be located in the membranes of the ER and nucleus; G proteins also couple with PTGERs in these locations (not shown). On both panels, multiple methods of PGE2 transport across the plasma membrane have been proposed (blue) and are discussed in the text. [Adapted with permission from Duffy DM. Novel contraceptive targets to inhibit ovulation: the prostaglandin E2pathway. Hum Reprod Update 2015;21(5):652–670. Illustration presentation copyright of the Endocrine Society.]
Paper: Ovulation: Parallels With Inflammatory Processes. Diane M Duffy, et al. Endocr Rev. 2019 Apr;40(2):369-416. PMC6405411, F8
Pathway figure: PGE2 synthesis, receptors, transport, and metabolism in granulosa cells
